DTTP biosynthesis in African swine fever virus (isolate Pig/Kenya/KEN-50/1950) (ASFV)

Class: Pyrimidine metabolism

Member: Thymidylate kinase, gene TMK (Ken-048), UniProt P0C8F9, EC 2.7.4.9
  dTMP + ATP = dTDP + ADP [RHEA:13517]
